Proteins that act on one lipid class (a kind of Ceramide), from SwissLipids.
SMILES: CCCCCCCCCCCCC\C=C\[C@@H](O)[C@H](CO)NC([*])=O

Proteins acting on it or on its members in Homo sapiens (Human): SGMS1 (Phosphatidylcholine:ceramide cholinephosphotransferase 1), SGMS2 (Phosphatidylcholine:ceramide cholinephosphotransferase 2), ENPP7 (Ectonucleotide pyrophosphatase/phosphodiesterase family member 7), GALC (Galactocerebrosidase), ACER2 (Alkaline ceramidase 2), ACER3 (Alkaline ceramidase 3), UGCG (Ceramide glucosyltransferase), SMPD3 (Sphingomyelin phosphodiesterase 3), ACER1 (Alkaline ceramidase 1), GBA2 (Non-lysosomal glucosylceramidase), GBA1 (Lysosomal acid glucosylceramidase), PLPP1 (Phospholipid phosphatase 1), PLPP3 (Phospholipid phosphatase 3), SMPD1 (Sphingomyelin phosphodiesterase), GBA3 (Cytosolic beta-glucosidase), DEGS1 (Sphingolipid delta(4)-desaturase DES1)
Proteins acting on it or on its members in Mus musculus (Mouse): Smpd3 (Sphingomyelin phosphodiesterase 3), Acer1 (Alkaline ceramidase 1), Agk (Acylglycerol kinase, mitochondrial), Asah2 (Neutral ceramidase), Gba2 (Non-lysosomal glucosylceramidase), Smpd4 (Sphingomyelin phosphodiesterase 4), Degs2 (Sphingolipid delta(4)-desaturase/C4-monooxygenase DES2), Gba1 (Lysosomal acid glucosylceramidase), Degs1 (Sphingolipid delta(4)-desaturase DES1)
Proteins acting on it or on its members in Rattus norvegicus (Rat): Plpp1 (Phospholipid phosphatase 1), Ugt8 (2-hydroxyacylsphingosine 1-beta-galactosyltransferase), Ugcg (Ceramide glucosyltransferase)
Proteins acting on it or on its members in Xenopus laevis (African clawed frog): ugcg-a (Ceramide glucosyltransferase-A)
Proteins acting on it or on its members in Mycobacterium tuberculosis (strain ATCC 25618 / H37Rv): Rv0669c (Neutral ceramidase), plcA (Phospholipase C A), plcB (Phospholipase C B)
Proteins acting on it or on its members in Schizosaccharomyces pombe (strain 972 / ATCC 24843) (Fission yeast): dsd1 (Sphingolipid delta(4)-desaturase)
Proteins acting on it or on its members in Drosophila melanogaster (Fruit fly): ifc (Sphingolipid delta(4)-desaturase DES1)

Together, these records describe Ceramide (d18:1(4E)).